MNXR193999: reaction in the MetaNetX namespace

Reaction: PMF [side 1] + a trehalose monomycolate [side 2] = PMF [side 2] + a trehalose monomycolate [side 1]
Mass and charge balanced. Transport between compartments.
Compounds:
- PMF (MNXM01; mnx:PMF), H, charge 1, SMILES [H+]
- a trehalose monomycolate (MNXM1136883; metacycM:a-trehalose-monomycolate)

The same reaction in each source database:
- MetaCyc TRANS-RXN-404: a trehalose monomycolate [inside] + H+ [outside] => a trehalose monomycolate [outside] + H+ [inside]
